MNXR181774: aldehyde dehydrogenase [NAD(P)+]

Reaction: NADH + (9Z,12E)-octadecadienoic acid = cis-9-octadecenal + NAD(+) + H2O
Not balanced or not checked.
EC numbers: 1.2.1.5 (aldehyde dehydrogenase [NAD(P)(+)])

The same reaction in each source database:
- ModelSEED rxn36457 (aldehyde dehydrogenase [NAD(P)+]; ALDEHYDE-DEHYDROGENASE-NADORNOP+-RXN.c.metaexp.CPD-12667_CPD-8203_NAD_NADH; ALDH; aldehyde:NAD(P)+ oxidoreductase): H2O + NAD + 9-octadecenal = NADH + 4 H+ + 18:2delta9cis,12trans
